Protein: PDCD1 (programmed cell death 1)
Species: Homo sapiens
Database: PhosphoSitePlus regulatory sites
Protein type: Apoptosis; Membrane protein, integral
UniProt: Q15116

Modified sites with a known effect (6):
- K210 ubiquitylation: RRTGQPLkEDPSAVP | function: protein degradation | PMID 33109719
- Y223 phosphorylation: VPVFSVDyGELDFQW | function: molecular association, regulation; phosphorylation | protein binding: SHP-2 (induced); SHP-1 (induced) | note: induces dephosphorylation of target substrates after binding to SHP | PMID 15240681; 31189114
- K233 ubiquitylation: LDFQWREkTPEPPVP | function: protein degradation | process: carcinogenesis, inhibited | PMID 30487606; 33109719
- T234 phosphorylation: DFQWREKtPEPPVPC | function: protein stabilization; molecular association, regulation | process: carcinogenesis, induced | protein binding: USP5 (induced) | note: induces deubiquitination | PMID 37208329
- Y248 phosphorylation: CVPEQTEyATIVFPS | function: molecular association, regulation | protein binding: SHP-2 (induced); SHP-1 (induced) | PMID 15240681
- S261 phosphorylation: PSGMGTSsPARRGSA | function: protein degradation; ubiquitination; intracellular localization | process: carcinogenesis, inhibited; cell growth, inhibited; apoptosis, induced | protein binding: FBXW7 (induced); KPNA2 (induced) | PMID 36104103
